Reaction: GDP + succinyl-CoA + phosphate = GTP + succinate + CoA
Mass and charge balanced.
Compounds:
- GDP (MNXM1103285; chebi:58189), C10H12N5O11P2, charge -3, SMILES NC1=NC2=C(N=CN2[C@@H]2O[C@H](COP(=O)([O-])OP(=O)([O-])[O-])[C@@H](O)[C@H]2O)C(=O)N1
- succinyl-CoA (MNXM1104774; chebi:57292), C25H35N7O19P3S, charge -5, SMILES CC(C)(COP(=O)([O-])OP(=O)([O-])OC[C@H]1O[C@@H](N2C=NC3=C2N=CN=C3N)[C@H](O)[C@@H]1OP(=O)([O-])[O-])[C@@H](O)C(=O)NCCC(=O)NCCSC(=O)CCC(=O)[O-]
- phosphate (MNXM9; chebi:43474), HO4P, charge -2, SMILES [H]OP(=O)([O-])[O-]
- GTP (MNXM1103553; chebi:37565), C10H12N5O14P3, charge -4, SMILES NC1=NC2=C(N=CN2[C@@H]2O[C@H](COP(=O)([O-])OP(=O)([O-])OP(=O)([O-])[O-])[C@@H](O)[C@H]2O)C(=O)N1
- succinate (MNXM25; chebi:30031), C4H4O4, charge -2, SMILES O=C([O-])CCC(=O)[O-]
- CoA (MNXM727276; chebi:57287), C21H32N7O16P3S, charge -4, SMILES CC(C)(COP(=O)([O-])OP(=O)([O-])OC[C@H]1O[C@@H](N2C=NC3=C2N=CN=C3N)[C@H](O)[C@@H]1OP(=O)([O-])[O-])[C@@H](O)C(=O)NCCC(=O)NCCS

The same reaction in each source database:
- BiGG: GDP C10H12N5O11P2 + Phosphate + Succinyl-CoA = Coenzyme A + GTP C10H12N5O14P3 + Succinate
- KEGG: GTP + Succinate + CoA <=> GDP + Orthophosphate + Succinyl-CoA
- MetaCyc: succinate + GTP + coenzyme A <=> succinyl-CoA + GDP + phosphate
- Rhea: GTP + succinate + CoA = succinyl-CoA + GDP + phosphate
- SABIO-RK: Coenzyme A + GTP + Succinate = Phosphate + GDP + Succinyl-CoA
- ModelSEED: CoA + Succinate + GTP = Phosphate + GDP + Succinyl-CoA
- VMH: Coenzyme A + GTP + Succinate => hydrogenphosphate + GDP + Succinyl-CoA

Names: Succinyl-CoA ligase (GDP-forming); succinate:CoA ligase (GDP-forming); Succinate:CoA ligase (GDP-forming); G-STK; P-enzyme; R00432; SCS; succinate thiokinase; succinate-CoA ligase (GDP-forming); succinate-phosphorylating enzyme; succinic thiokinase; succinyl CoA synthetase; succinyl coenzyme A synthetase; succinyl coenzyme A synthetase (GDP-forming); succinyl coenzyme A synthetase (guanosine diphosphate-forming); succinyl-CoA synthetase (GDP-forming); SUCCINATE--COA-LIGASE-GDP-FORMING-RXN.m; succinate--CoA ligase (GDP-forming)
EC numbers: 6.2.1.4 (succinate--CoA ligase (GDP-forming))
Source identifiers: BiGG SUCOAS1m, KEGG R00432, MetaCyc SUCCINATE--COA-LIGASE-GDP-FORMING-RXN, Rhea 22120, SABIO-RK 259, ModelSEED rxn00306, ModelSEED rxn27228, VMH SUCOAS1m
MetaNetX MNXR188882
